COL6A2 (Homo sapiens): relations recorded in Comparative Toxicogenomics Database
This database curates links between chemicals and genes. Its gene-to-gene pairs are inferred by rule, often only because both genes are linked to the same chemical, so the cited papers may not show a direct effect.

COL6A2 has its expression controlled by NOG [PMID 27188386]; TGFB1 [PMID 30165855].
COL6A2 has its state changed by AGL [PMID 24700805, 24802182]; AHR [PMID 8738555, 24802182]; DEK [PMID 24802182, 28558019]; ESR1 [PMID 24802182, 31520823]; FAM66C [PMID 24802182, 34418280]; FGF21 [PMID 15902306, 24802182]; G3BP1 [PMID 24802182, 35945655]; HNF1B [PMID 24802182, 32623698]; IGF1 [PMID 24802182, 29330302]; INS [PMID 3511099, 7956951, 8725009, 8895337, 9589670, 11162573 and 20 more]; KCND2 [PMID 24802182, 34418280]; LPL [PMID 20628023, 24802182]; MIR23B [PMID 24802182, 34418280]; NAT2 [PMID 24802182]; NR0B2 [PMID 22062806, 24802182]; NR1I2 [PMID 24204015, 24802182, 26616219]; NUPR1 [PMID 16822955, 24802182]; PKM [PMID 22574221, 24802182]; PON2 [PMID 16185677, 24802182]; PPARA [PMID 20404010, 24802182]; PPARG [PMID 24802182, 32623698]; RBP4 [PMID 24802182, 31228551]; RETN [PMID 14671216, 24802182]; RNASEL [PMID 24651439, 24802182]; SGK2 [PMID 24204015, 24802182].
COL6A2 has its state changed by SLC2A1 [PMID 21265952, 23615963, 24802182]; SLC5A1 [PMID 23927891, 24802182]; TNF [PMID 7956951, 20943792, 24802182]; YWHAZ [PMID 24802182, 35945655].
COL6A2 is affected by 17beta-estradiol [PMID 20823114, 30165855]; Aflatoxin B2 alpha [PMID 30157460]; Bisphenol B [PMID 34186270]; CGP 52608 [PMID 28238834]; Copper [PMID 30911355]; Glucose [PMID 24802182]; Licochalcone B [PMID 33647349]; N(alpha)-methyl-L-tryptophan [PMID 31054353]; Resveratrol [PMID 24802182]; Rosiglitazone [PMID 19556978]; Selenium [PMID 19244175]; Vitamin E [PMID 19244175]; Zinc deficiency [PMID 18356318]; aflatoxin B1 [PMID 30157460]; atrazine [PMID 22378314, 22982499]; benzo[a]pyrene [PMID 27901495, 30157460]; bisphenol A [PMID 34186270]; bisphenol F [PMID 34186270]; bucladesine [PMID 20823114]; cadmium atom [PMID 29741670]; cadmium dichloride [PMID 12634122]; chelator [PMID 30911355]; clothianidin [PMID 31626844]; cytarabine [PMID 21198554]; deoxynivalenol [PMID 31863870, 35307453].
COL6A2 is affected by dexamethasone [PMID 25047013]; dichromium trioxide [PMID 12634122]; disodium selenite [PMID 18175754]; dorsomorphin [PMID 27188386]; doxorubicin [PMID 29803840]; enniatin [PMID 36016515]; fulvestrant [PMID 31601247]; isotretinoin [PMID 20436886]; lead diacetate [PMID 12634122]; medroxyprogesterone acetate [PMID 20823114]; methylarsonous acid [PMID 24625837]; niclosamide [PMID 36318118]; paclitaxel [PMID 19682730]; phenytoin [PMID 8224229]; propanal [PMID 26079696]; silver molecular entity [PMID 29703973]; sodium arsenite [PMID 12634122, 28589171]; sunitinib [PMID 31533062]; temozolomide [PMID 31758290]; tert-butyl hydroperoxide [PMID 15336504]; testosterone enanthate [PMID 17440010]; tris(2-butoxyethyl) phosphate [PMID 29024780]; urethane [PMID 28818685]; valproic acid [PMID 19101580, 26272509, 27188386, 29154799].
COL6A2 is in a complex with RORA.